A lipid-related gene of Macaca mulatta (LIPID MAPS Proteome Database).

Together, these records describe ANXA11, annexin A11 (Macaca mulatta).